(2E,6Z,9Z,12Z,15Z,18Z,21Z)-Tetracosahepta-2,6,9,12,15,18,21-enoyl- CoA (cpd15090) in ModelSEED biochemistry

formula C45H64N7O17P3S, charge -4, mass 1100.0; SMILES CC/C=C\C/C=C\C/C=C\C/C=C\C/C=C\C/C=C\CC/C=C/C(=O)SCCNC(=O)CCNC(=O)[C@H](O)C(C)(C)COP(=O)([O-])OP(=O)([O-])OC[C@H]1O[C@@H](n2cnc3c(N)ncnc32)[C@H](O)[C@@H]1OP(=O)([O-])[O-]; InChIKey NVOWZIBKQIWTDG-ADUCOSNASA-J

Synonyms: (2E,6Z,9Z,12Z,15Z,18Z,21Z)-Tetracosahepta-2,6,9,12,15,18,21-enoyl-CoA; (2E,6Z,9Z,12Z,15Z,18Z,21Z)-tetracosa-2,6,9,12,15,18,21-heptaenoyl-CoA; (2E,6Z,9Z,12Z,15Z,18Z,21Z)-tetracosaheptaenoyl-CoA; (2E,6Z,9Z,12Z,15Z,18Z,21Z)-tetracosaheptaenoyl-coenzyme A(4-)

KEGG C16374; MetaCyc CPD-17386; ChEBI 76360

Formed in:
- (6Z,9Z,12Z,15Z,18Z,21Z)-3-Hydroxytetracosahexa-6,9,12,15,18,21- enoyl-CoA <=> H2O + (2E,6Z,9Z,12Z,15Z,18Z,21Z)-Tetracosahepta-2,6,9,12,15,18,21-enoyl- CoA (rxn07725, EC 4.2.1.-)
- (3S,6Z,9Z,12Z,15Z,18Z,21Z)-3-hydroxytetracosa-6,9,12,15,18,21-hexaenoyl-CoA <=> H2O + (2E,6Z,9Z,12Z,15Z,18Z,21Z)-Tetracosahepta-2,6,9,12,15,18,21-enoyl- CoA (rxn44242)
- O2 + (6Z,9Z,12Z,15Z,18Z,21Z)-Tetracosahexaenoyl-CoA => H2O2 + (2E,6Z,9Z,12Z,15Z,18Z,21Z)-Tetracosahepta-2,6,9,12,15,18,21-enoyl- CoA (rxn47321)
Consumed in:
- FADH2 + (2E,6Z,9Z,12Z,15Z,18Z,21Z)-Tetracosahepta-2,6,9,12,15,18,21-enoyl- CoA => FAD + (6Z,9Z,12Z,15Z,18Z,21Z)-Tetracosahexaenoyl-CoA (rxn07724, EC 1.3.3.6)